# glycoprotein-phosphatidylinositol phosphatidohydrolase
KEGG reaction R04149

[Equation]
Glycoprotein phosphatidylinositol + H2O <=> Phosphatidate + Glycoprotein inositol

[Compounds]
- H2O (C00001, H2O)
- Phosphatidate (C00416, C5H7O8PR2)
- Glycoprotein inositol (C03121)
- Glycoprotein phosphatidylinositol (C04195)

[Enzymes]
- glycosylphosphatidylinositol phospholipase D (EC 3.1.4.50)
